RPL6 (ribosomal protein L6)
Signalling relations curated in SPIKE. Organism: Homo sapiens.

- Member of: Ribosomal proteins (family); 60S ribosomal complex (complex)
- Interacts with: ITGB3BP (Y2H) [PMID 16169070, 17145710]; YWHAZ [PMID 15161933]; EIF6 (IP) [PMID 16169070]; NFKB2 (Y2H) [PMID 14743216, 17145710]; MAP4K4 [PMID 14743216]; STAU1 (Y2H) [PMID 17145710]; MAP3K14 (Y2H) [PMID 14743216, 17145710]